SPMIP2 (Homo sapiens): relations recorded in Comparative Toxicogenomics Database

SPMIP2 is affected by benzo[a]pyrene [PMID 27901495].